Pathway: UMP biosynthesis via de novo pathway
Organism: Mycosarcoma maydis (Corn smut fungus) (Ustilago maydis)

Class: Pyrimidine metabolism

Sub-pathway: (S)-dihydroorotate from bicarbonate
Step 3 of 3: Dihydroorotase, gene PYR3, UniProt P31301, EC 3.5.2.3
  (S)-dihydroorotate + H2O = N-carbamoyl-L-aspartate + H(+) [RHEA:24296]
  Cofactors: Zn(2+)

Sub-pathway: UMP from orotate
Step 2 of 2: Orotidine 5'-phosphate decarboxylase, gene PYR6, UniProt P15188, EC 4.1.1.23
  orotidine 5'-phosphate + H(+) = UMP + CO2 [RHEA:11596]
